OA-6129 C (cpd31371) in ModelSEED biochemistry

formula C20H29N3O11S2, charge -2, mass 553.14; SMILES C[C@H](OS(=O)(=O)[O-])[C@@H]1C(=O)N2C(C(=O)[O-])=C(SCCNC(=O)CCNC(=O)[C@H](O)C(C)(C)CO)C[C@H]12; InChIKey GRWWKENHBQJAML-VAECKANCSA-L

KEGG C20814

Consumed in:
- Adenosine 3-5-bisphosphate + H+ + OA-6129 C => 3-phosphoadenylylsulfate + OA-6129 B1 (rxn40481)
- H2O + OA-6129 C <=> PAN + Deacetyl MM 17880 (rxn40482)